Relations of Homo sapiens NFATC3 in PhosphoSitePlus, through Pathway Commons

NFATC3 has its phosphorylation controlled by CSNK1A1 [PMID 9630228, 23749302]; MAPK9 [PMID 9374467, 11781102, 19690332, 27251275].